Relations of Homo sapiens RNF145 in Comparative Toxicogenomics Database, through Pathway Commons
Gene-to-gene relations here were derived automatically, often by joining two papers through a shared chemical. They need not mean that one gene acts on the other.

RNF145 has its expression controlled by INS [PMID 28628672]; NAT10 [PMID 35877022].
RNF145 is affected by 17beta-estradiol [PMID 19167446]; 2,3,7,8-tetrachlorodibenzodioxine [PMID 20106945, 21632981, 33387578]; 2-methylcholine [PMID 21179406]; 3-isobutyl-1-methyl-7H-xanthine [PMID 28628672]; Manganese [PMID 17175027]; aflatoxin B1 [PMID 20106945, 27153756]; all-trans-retinoic acid [PMID 33167477]; aristolochic acid A [PMID 33212167]; benzo[a]pyrene [PMID 26238291]; benzo[a]pyrene diol epoxide I [PMID 19150397, 20382639]; bisphenol F [PMID 28628672]; butanal [PMID 26079696]; calcitriol [PMID 16002434]; copper(II) sulfate [PMID 19549813]; crocidolite asbestos [PMID 25757056]; cyclosporin A [PMID 25562108, 27989131]; dexamethasone [PMID 28628672]; dioxygen [PMID 17175027]; doxorubicin [PMID 29803840]; ethyl methanesulfonate [PMID 23649840]; formaldehyde [PMID 23649840]; indometacin [PMID 16984733, 28628672]; manganese(II) chloride [PMID 17175027]; methyl methanesulfonate [PMID 23649840]; silicon dioxide [PMID 23806026].
RNF145 is affected by sodium arsenite [PMID 28595984]; thapsigargin [PMID 29453283]; tunicamycin [PMID 22378314]; urethane [PMID 28818685]; valproic acid [PMID 17963808, 25979313, 29154799].